Omp (MGI:MGI:97436)
Organism: Mus musculus
Type: Gene Ontology causal activity model

Annotated activities:
- Omp acts causally upstream of or within neurogenesis [PMID 18184563]
- Omp acts causally upstream of or within sensory perception of smell [PMID 10094125]
Other statements:
- Omp (located in axon (part of nasal cavity; part of neuron)) [PMID 16805845]
- Omp (located in axon (part of olfactory epithelium)) [PMID 16052496]
- Omp (located in axon) [PMID 22732430]
- Omp (located in cytoplasm) [PMID 12911636]
- Omp (located in cytosol (part of nasal cavity; part of neuron)) [PMID 16805845]
- Omp (located in cytosol) [PMID 10094125]
- Omp (located in neuronal cell body (part of nasal cavity; part of neuron)) [PMID 16805845]
- Omp (located in nucleus) [PMID 12911636]